Glycine betaine/L-proline transport ATP-binding protein proV (proV, b2677, UniProt P14175)

Organism: Escherichia coli K-12 MG1655
Location: Cell inner membrane; Peripheral membrane protein
General function: Involved in nucleotide binding
Specific function: Involved in a multicomponent binding-protein-dependent transport system for glycine betaine/L-proline

Reactions:
L-Proline + Adenosine triphosphate + Water => L-Proline + Adenosine diphosphate + Phosphate + Hydrogen ion + ADP

Metabolites:
Adenosine triphosphate; ADP; Carnitine; Crotonobetaine; Hydrogen ion; L-Proline; Phosphate; Water

Gene Ontology:
Component: cell part; membrane
Function: active transmembrane transporter activity; adenyl nucleotide binding; adenyl ribonucleotide binding; amine transmembrane transporter activity; amino acid transmembrane transporter activity; ATP binding; ATPase activity; binding; catalytic activity; hydrolase activity; hydrolase activity, acting on acid anhydrides; hydrolase activity, acting on acid anhydrides, in phosphorus-containing anhydrides; nucleoside binding; nucleoside-triphosphatase activity; nucleotide binding; purine nucleoside binding; pyrophosphatase activity; transmembrane transporter activity; transporter activity
Process: amine transport; amino acid transport; establishment of localization; transport

References:
PMID 9278503, PMID 2649479, PMID 16738553, PMID 16079137, PMID 2691838, PMID 9205837